Charcot-Marie-Tooth disease
KEGG disease H00264
Also called: Hereditary motor and sensory neuropathy
Category: Neurodegenerative disease

Charcot-Marie-Tooth (CMT) disease, also called hereditary motor and sensory neuropathy (HMSN), is a group of disorders characterized by a chronic motor and sensory polyneuropathy. Based on nerve conduction velocities, the disease can be divided into demyelinating CMT (CMT1), axonal CMT (CMT2) and intermediate CMT (CMTDI/CMTRI). Although more than 70 disease genes for CMT are known, a large number of affected individuals remain without a genetic diagnosis.

Genes:
- (CMT1A/1E) PMP22 (peripheral myelin protein 22)
- (CMT1B/2I/2J/4E) MPZ (myelin protein zero)
- (CMT1C) LITAF (lipopolysaccharide induced TNF factor)
- (CMT1D/4E) EGR2 (early growth response 2)
- (CMT1F/2E/DIG) NEFL (neurofilament light chain)
- (CMT1G) PMP2 (peripheral myelin protein 2)
- (CMT1H) FBLN5 (fibulin 5)
- (CMT1I) POLR3B (RNA polymerase III subunit B)
- (CMT1J) ITPR3 (inositol 1,4,5-trisphosphate receptor type 3)
- (CMT2A1) KIF1B (kinesin family member 1B)
- (CMT2A2A/2A2B/6A) MFN2 (mitofusin 2)
- (CMT2B) RAB7A (RAB7A, member RAS oncogene family)
- (CMT2B1) LMNA (lamin A/C)
- (CMT2B2) PNKP (polynucleotide kinase 3'-phosphatase)
- (CMT2C) TRPV4 (transient receptor potential cation channel subfamily V member 4)
- (CMT2CC) NEFH (neurofilament heavy chain)
- (CMT2D) GARS1 (glycyl-tRNA synthetase 1)
- (CMT2DD) ATP1A1 (ATPase Na+/K+ transporting subunit alpha 1)
- (CMT2EE) MPV17 (mitochondrial inner membrane protein MPV17)
- (CMT2F) HSPB1 (heat shock protein family B (small) member 1)
- (CMT2FF) CADM3 (cell adhesion molecule 3)
- (CMT2GG) GBF1 (golgi brefeldin A resistant guanine nucleotide exchange factor 1)
- (CMT2HH) JAG1 (jagged canonical Notch ligand 1)
- (CMT2II) SLC12A6 (solute carrier family 12 member 6)
- (CMT2JJ) BAG3 (BAG cochaperone 3)
- (CMT2K/4A/RIA) GDAP1 (ganglioside induced differentiation associated protein 1)
- (CMT2K) JPH1 (junctophilin 1)
- (CMT2KK) ARHGAP19 (Rho GTPase activating protein 19)
- (CMT2L) HSPB8 (heat shock protein family B (small) member 8)
- (CMT2LL) DARS2 (aspartyl-tRNA synthetase 2, mitochondrial)
- (CMT2M/DIB) DNM2 (dynamin 2)
- (CMT2MM) COX18 (cytochrome c oxidase assembly factor COX18)
- (CMT2N) AARS1 (alanyl-tRNA synthetase 1)
- (CMT2O) DYNC1H1 (dynein cytoplasmic 1 heavy chain 1)
- (CMT2P) LRSAM1 (leucine rich repeat and sterile alpha motif containing 1)
- (CMT2Q) DHTKD1 (dehydrogenase E1 and transketolase domain containing 1)
- (CMT2R) TRIM2 (tripartite motif containing 2)
- (CMT2S) IGHMBP2 (immunoglobulin mu DNA binding protein 2)
- (CMT2T) MME (membrane metalloendopeptidase)
- (CMT2U) MARS1 (methionyl-tRNA synthetase 1)
- (CMT2V) NAGLU (N-acetyl-alpha-glucosaminidase)
- (CMT2W) HARS1 (histidyl-tRNA synthetase 1)
- (CMT2X) SPG11 (SPG11 vesicle trafficking associated, spatacsin)
- (CMT2Y) VCP (valosin containing protein)
- (CMT2Z) MORC2 (MORC family CW-type zinc finger 2)
- (CMT4B1) MTMR2 (myotubularin related protein 2)
- (CMT4B2) SBF2 (SET binding factor 2)
- (CMT4B3) SBF1 (SET binding factor 1)
- (CMT4C/MNMN) SH3TC2 (SH3 domain and tetratricopeptide repeats 2)
- (CMT4D) NDRG1 (N-myc downstream regulated 1)
- (CMT4F) PRX (periaxin)
- (CMT4G/HMSNR) HK1 (hexokinase 1)
- (CMT4H) FGD4 (FYVE, RhoGEF and PH domain containing 4)
- (CMT4J) FIG4 (FIG4 phosphoinositide 5-phosphatase)
- (CMT4K) SURF1 (SURF1 cytochrome c oxidase assembly factor)
- (CMT6B) SLC25A46 (solute carrier family 25 member 46)
- (CMT6C) PDXK (pyridoxal kinase)
- (CMTX1) GJB1 (gap junction protein beta 1)
- (CMTX5) PRPS1 (phosphoribosyl pyrophosphate synthetase 1)
- (CMTX6) PDK3 (pyruvate dehydrogenase kinase 3)
- (CMTDIC) YARS1 (tyrosyl-tRNA synthetase 1)
- (CMTDIE) INF2 (inverted formin 2)
- (CMTDIF) GNB4 (G protein subunit beta 4)
- (CMTRIB) KARS1 (lysyl-tRNA synthetase 1)
- (CMTRIC) PLEKHG5 (pleckstrin homology and RhoGEF domain containing G5)
- (CMTRID) COX6A1 (cytochrome c oxidase subunit 6A1)
- (HMSNO) TFG (trafficking from ER to golgi regulator)

Pathways:
- Autophagy - animal (hsa04140)
- Mitophagy - animal (hsa04137)
- Cytoskeleton in muscle cells (hsa04820)
- Aminoacyl-tRNA biosynthesis (hsa00970)
- GABAergic synapse (hsa04727)
- IGSF CAM signaling (hsa04517)

Networks:
- DNA replication (nt06509)
- Regulation of kinetochore-microtubule interactions (nt06515)
- Calcium signaling (nt06528)
- Autophagy (nt06532)
- Mitophagy (nt06536)
- Cytoskeleton in muscle cells (nt06539)
- Cytoskeleton in neurons (nt06541)
- Neuroactive ligand signaling (nt06544)
- IgSF CAM signaling (nt06546)
- Lysosome biogenesis (nt06550)
- Lysosome (nt06551)

Subgroups:
- Peroneal muscular atrophy
- Dejerine-Sottas disease
- Cowchock syndrome
- Hereditary motor and sensory neuropathy, Okinawa type (HMSNO)

Classification:
- Human diseases in ICD-11 classification > 08 Diseases of the nervous system > Disorders of nerve root, plexus or peripheral nerves > Hereditary neuropathy > 8C20  Hereditary motor and sensory neuropathy
- Pathway-based classification of diseases > Replication, repair and transcription > nt06509  DNA replication
- Pathway-based classification of diseases > Signal transduction > nt06528  Calcium signaling
- Pathway-based classification of diseases > Signal transduction > nt06544  Neuroactive ligand signaling
- Pathway-based classification of diseases > Cellular processes > nt06546  IgSF CAM signaling
- Pathway-based classification of diseases > Cellular processes > nt06515  Regulation of kinetochore-microtubule interactions
- Pathway-based classification of diseases > Cellular processes > nt06532  Autophagy
- Pathway-based classification of diseases > Cellular processes > nt06536  Mitophagy
- Pathway-based classification of diseases > Cellular processes > nt06550  Lysosome biogenesis
- Pathway-based classification of diseases > Cellular processes > nt06551  Lysosome
- Pathway-based classification of diseases > Cellular processes > nt06539  Cytoskeleton in muscle cells
- Pathway-based classification of diseases > Cellular processes > nt06541  Cytoskeleton in neurons

Comment:
- CMT1: Abnormal myelin, autosomal dominant
- CMT2: Axonopathy, autosomal dominant
- Intermediate form: Combination of myelinopathy and axonopathy in individual, autosomal dominant
- CMT4: Either myelinopathy or axonopathy, autosomal recessive
- CMTX: Axonopathy with secondary myelin changes, X-linked dominant
- MNMN: Mononeuropathy of the median nerve mild

Cross-references:
- ICD-11: 8C20.0 8C20.1 8C20.2
- MeSH: D002607
- OMIM: 118220 118200 601098 607678 118300 607734 618279 619764 619742 620111 118210 609260 617087 600882 605588 605589 606071 616924 601472 618036 607684 618400 606595 619519 606483 619574 607677 620068 607736 621095 607831 621466 608673 621485 606482 621488 613287 614228 614436 615025 615490 616155 617017 616280 616491 616625 616668 616687 616688 607706 214400 601382 604563 615284 601596 613353 601455 605253 614895 605285 609311 611228 616684 601152 616505 618511 302800 311070 300905 608323 607791 614455 615185 617882 608340 613641 615376 616039 604484

References:
- Bertorini T et al. Charcot-Marie-Tooth disease (hereditary motor sensory neuropathies) and hereditary sensory and autonomic neuropathies. Neurologist 10:327-37 (2004) doi:10.1097/01.nrl.0000145596.38640.27
- Bird TD. Charcot-Marie-Tooth Hereditary Neuropathy Overview GeneReviews (1993)
- Young P and Suter U. The causes of Charcot-Marie-Tooth disease. Cell Mol Life Sci 60:2547-60 (2003) PMID:14685682 [PMP22, MPZ, LITAF, EGR2, GJB1, GDAP1, MTMR2, SBF2, NDRG1, PRX, KIF1B, RAB7A, LMNA, NEFL]
- Niemann A et al. Pathomechanisms of mutant proteins in Charcot-Marie-Tooth disease. Neuromolecular Med 8:217-42 (2006) PMID:16775378 [MFN2, HSPB1, HSPB8, GARS1, DNM2]
- Wei N et al. Neurodegenerative Charcot-Marie-Tooth disease as a case study to decipher novel functions of aminoacyl-tRNA synthetases. J Biol Chem 294:5321-5339 (2019) PMID:30643024 [GARS1, YARS1, AARS1, HARS1, MARS1]
- Lassuthova P et al. Mutations in ATP1A1 Cause Dominant Charcot-Marie-Tooth Type 2. Am J Hum Genet 102:505-514 (2018) PMID:29499166 [ATP1A1]
- Blakely EL et al. MPV17 mutation causes neuropathy and leukoencephalopathy with multiple mtDNA deletions in muscle. Neuromuscul Disord 22:587-91 (2012) PMID:22508010 [MPV17]
- Rebelo AP et al. A CADM3 variant causes Charcot-Marie-Tooth disease with marked upper limb involvement. Brain 144:1197-1213 (2021) PMID:33889941 [CADM3]
- Mendoza-Ferreira N et al. De Novo and Inherited Variants in GBF1 are Associated with Axonal Neuropathy Caused by Golgi Fragmentation. Am J Hum Genet 107:763-777 (2020) PMID:32937143 [GBF1]
- Sullivan JM et al. Dominant mutations of the Notch ligand Jagged1 cause peripheral neuropathy. J Clin Invest 130:1506-1512 (2020) PMID:32065591 [JAG1]
- Lupski JR et al. Whole-genome sequencing in a patient with Charcot-Marie-Tooth neuropathy. N Engl J Med 362:1181-91 (2010) PMID:20220177 [SH3TC2]
- Weedon MN et al. Exome sequencing identifies a DYNC1H1 mutation in a large pedigree with dominant axonal Charcot-Marie-Tooth disease. Am J Hum Genet 89:308-12 (2011) PMID:21820100 [DYNC1H1]
- Guernsey DL et al. Mutation in the gene encoding ubiquitin ligase LRSAM1 in patients with Charcot-Marie-Tooth disease. PLoS Genet 6:e1001081 (2010) PMID:20865121 [LRSAM1]
- Xu WY et al. A nonsense mutation in DHTKD1 causes Charcot-Marie-Tooth disease type 2 in a large Chinese pedigree. Am J Hum Genet 91:1088-94 (2012) PMID:23141294 [DHTKD1]
- Ylikallio E et al. Deficiency of the E3 ubiquitin ligase TRIM2 in early-onset axonal neuropathy. Hum Mol Genet 22:2975-83 (2013) PMID:23562820 [TRIM2]
- Cottenie E et al. Truncating and missense mutations in IGHMBP2 cause Charcot-Marie Tooth disease type 2. Am J Hum Genet 95:590-601 (2014) PMID:25439726 [IGHMBP2]
- Higuchi Y et al. Mutations in MME cause an autosomal-recessive Charcot-Marie-Tooth disease type 2. Ann Neurol 79:659-72 (2016) PMID:26991897 [MME]
- Gonzalez M et al. Exome sequencing identifies a significant variant in methionyl-tRNA synthetase (MARS) in a family with late-onset CMT2. J Neurol Neurosurg Psychiatry 84:1247-9 (2013) PMID:23729695 [MARS1]
- Gonzalez MA et al. A novel mutation in VCP causes Charcot-Marie-Tooth Type 2 disease. Brain 137:2897-902 (2014) PMID:25125609 [VCP]
- Albulym OM et al. MORC2 mutations cause axonal Charcot-Marie-Tooth disease with pyramidal signs. Ann Neurol 79:419-27 (2016) PMID:26659848 [MORC2]
- Alazami AM et al. SET binding factor 1 (SBF1) mutation causes Charcot-Marie-tooth disease type 4B3. Neurology 82:1665-6 (2014) PMID:24799518 [SBF1]
- Hantke J et al. A mutation in an alternative untranslated exon of hexokinase 1 associated with hereditary motor and sensory neuropathy -- Russe (HMSNR). Eur J Hum Genet 17:1606-14 (2009) PMID:19536174 [HK1]
- Delague V et al. Mutations in FGD4 encoding the Rho GDP/GTP exchange factor FRABIN cause autosomal recessive Charcot-Marie-Tooth type 4H. Am J Hum Genet 81:1-16 (2007) PMID:17564959 [FGD4]
- Lenk GM et al. Pathogenic mechanism of the FIG4 mutation responsible for Charcot-Marie-Tooth disease CMT4J. PLoS Genet 7:e1002104 (2011) PMID:21655088 [FIG4]
- Echaniz-Laguna A et al. SURF1 deficiency causes demyelinating Charcot-Marie-Tooth disease. Neurology 81:1523-30 (2013) PMID:24027061 [SURF1]
- Janer A et al. SLC25A46 is required for mitochondrial lipid homeostasis and cristae maintenance and is responsible for Leigh syndrome. EMBO Mol Med 8:1019-38 (2016) PMID:27390132 [SLC25A46]
- Chelban V et al. PDXK mutations cause polyneuropathy responsive to pyridoxal 5'-phosphate supplementation. Ann Neurol 86:225-240 (2019) PMID:31187503 [PDXK]
- Kennerson ML et al. A new locus for X-linked dominant Charcot-Marie-Tooth disease (CMTX6) is caused by mutations in the pyruvate dehydrogenase kinase isoenzyme 3 (PDK3) gene. Hum Mol Genet 22:1404-16 (2013) PMID:23297365 [PDK3]
- Boyer O et al. INF2 mutations in Charcot-Marie-Tooth disease with glomerulopathy. N Engl J Med 365:2377-88 (2011) PMID:22187985 [INF2]
- Soong BW et al. Exome sequencing identifies GNB4 mutations as a cause of dominant intermediate Charcot-Marie-Tooth disease. Am J Hum Genet 92:422-30 (2013) PMID:23434117 [GNB4]
- Azzedine H et al. PLEKHG5 deficiency leads to an intermediate form of autosomal-recessive Charcot-Marie-Tooth disease. Hum Mol Genet 22:4224-32 (2013) PMID:23777631 [PLEKHG5]
- Tamiya G et al. A mutation of COX6A1 causes a recessive axonal or mixed form of Charcot-Marie-Tooth disease. Am J Hum Genet 95:294-300 (2014) PMID:25152455 [COX6A1]
- Auer-Grumbach M et al. Fibulin-5 mutations link inherited neuropathies, age-related macular degeneration and hyperelastic skin. Brain 134:1839-52 (2011) PMID:21576112 [FBLN5]
- Djordjevic D et al. De novo variants in POLR3B cause ataxia, spasticity, and demyelinating neuropathy. Am J Hum Genet 108:186-193 (2021) PMID:33417887 [POLR3B]
- Schabhuttl M et al. Whole-exome sequencing in patients with inherited neuropathies: outcome and challenges. J Neurol 261:970-82 (2014) PMID:24627108 [ITPR3]
- Tetreault M et al. Adult-onset painful axonal polyneuropathy caused by a dominant NAGLU mutation. Brain 138:1477-83 (2015) PMID:25818867 [NAGLU]
- Montecchiani C et al. ALS5/SPG11/KIAA1840 mutations cause autosomal recessive axonal Charcot-Marie-Tooth disease. Brain 139:73-85 (2016) PMID:26556829 [SPG11]
- Kahle KT et al. Peripheral motor neuropathy is associated with defective kinase regulation of the KCC3 cotransporter. Sci Signal 9:ra77 (2016) PMID:27485015 [SLC12A6]
- Shy M et al. Mutations in BAG3 cause adult-onset Charcot-Marie-Tooth disease. J Neurol Neurosurg Psychiatry 89:313-315 (2018) PMID:28754666 [BAG3]
- Dominik N et al. Biallelic variants in ARHGAP19 cause a progressive inherited motor-predominant neuropathy. J Clin Invest 135:184474 (2025) PMID:41086021 [ARHGAP19]
- Estevez-Arias B et al. Biallelic Variants in the DARS2 Gene as a Novel Cause of Axonal Charcot-Marie-Tooth Disease. Ann Neurol 98:1335-1351 (2025) PMID:40814755 [DARS2]
- Armirola-Ricaurte C et al. Biallelic variants in COX18 cause a mitochondrial disorder primarily manifesting as peripheral neuropathy. Brain 149:178-193 (2026) PMID:40830826 [COX18]
- Ishiura H et al. The TRK-fused gene is mutated in hereditary motor and sensory neuropathy with proximal dominant involvement. Am J Hum Genet 91:320-9 (2012) PMID:22883144 [HMSNO]
